Organism: Xenopus tropicalis

Receptors in cell-cell communication lists:
- egfr: listed by ConnectomeDB2025; inferred from the human pair; PMID 23929714
- fgfr1: listed by ConnectomeDB2025; inferred from the human pair; PMID 21914781
- fgfr2: listed by ConnectomeDB2025; inferred from the human pair; PMID 23142580
- fgfr3: listed by ConnectomeDB2025; inferred from the human pair; PMID 23142580
- igf2r: listed by ConnectomeDB2025; inferred from the human pair; PMID 22511630
- itga5: listed by ConnectomeDB2025; inferred from the human pair; PMID 18167060
- itgad: listed by ConnectomeDB2025; inferred from the human pair; PMID 12036876, 12736251
- itgb1: listed by ConnectomeDB2025; inferred from the human pair; PMID 21771732
- itgb2: listed by ConnectomeDB2025; inferred from the human pair; PMID 12036876, 12736251
- lrp1: listed by ConnectomeDB2025; inferred from the human pair; PMID 14585398
- lrp6: listed by ConnectomeDB2025; PMID 15105373
- ntrk1: listed by ConnectomeDB2025; inferred from the human pair; PMID 15601748
- tgfbr1: listed by ConnectomeDB2025; inferred from the human pair; PMID 39095854

Ligand: ccn2